MIR206 (microRNA 206)
Signalling relations curated in SPIKE. Organism: Homo sapiens.

- Downstream: MIR206 inhibits (-) TAC1. activity assay [Greco 2007, PMID 17855557]
- Downstream: MIR206 inhibits (-) MET. Luciferase activity assay [Yan 2009, PMID 19710019]
- Downstream: MIR206 inhibits (-) ESR1 [Adams 2007, PMID 17312270] [Leivonen 2009, PMID 19684618]